SPOA0379 regulon
Silicibacter pomeroyi DSS-3, RegPrecise 3

Regulator family: GntR/MocR
Regulator locus tag: SPOA0379
Regulog: SPOA0379 - Rhodobacterales
Regulator type: Transcription factor
Size: 6 genes in 2 operons
Method: comparative genomics reconstruction; positions are relative to the first gene's start codon

Regulated operons:
Operon dadA-potD-potA-potB-potC
  Site: GATTGGTCTG-(12)-TATTGGATAT-(6)-CAAGCCAATA at -125 (score 10.3)
  dadA (SPOA0380): putative D-amino acid oxidoreductase
  potD (SPOA0381): spermidine/putrescine ABC transporter, periplasmic substrate-binding protein
  potA (SPOA0382): spermidine/putrescine ABC transporter, ATP-binding protein
  potB (SPOA0383): spermidine/putrescine ABC transporter, permease protein
  potC (SPOA0384): spermidine/putrescine ABC transporter, permease protein
Operon COG4948
  Site: AATTGGTCTG-(12)-AAATGGATAT-(6)-CAGCCCGATT at -107 (score 13.3)
  COG4948 (SPOA0378): Muconolactone isomerase (EC 5.3.3.4)
